Carcinoembryonic antigen‐related cell adhesion molecule 1 (CEACAM1) as a central mediator of vascular aging
Aging‐related carcinoembryonic antigen‐related cell adhesion molecule 1 signaling promotes vascular dysfunction. Florian Kleefeldt, et al. Aging Cell. 2019 Dec;18(6):e13025. PMC6826129, F7

Carcinoembryonic antigen‐related cell adhesion molecule 1 (CEACAM1) as a central mediator of vascular aging. In the course of vascular aging, CEACAM1 expression is increased. CEACAM1 promotes aortic upregulation of the pro‐inflammatory cytokine TNF‐α that, in turn, further contributes to an enhanced CEACAM1 expression. This mutual influence establishes a feed‐forward loop maintaining a chronic pro‐inflammatory milieu within the vessel wall. Upregulated TNF‐α may induce expression of pro‐oxidative enzymes, that is, NOX2, that contribute to an oxidative stress‐mediated stabilization of HIF‐1α. HIF‐1α that induces VEGF/VEGFR‐2 signaling thus promotes endothelial hyperpermeability of aged vessels. Beside this pathway leading to age‐related endothelial dysfunction, upregulated TNF‐α may also account for the age‐dependently increased arterial fibrosis via enhanced TGF‐β/TGF‐βR1 signaling. In the presence of additional risk factors, these CEACAM1‐mediated age‐dependent vascular alterations may transform into the development of vascular disorders, that is, atherosclerosis

Candidate Homo sapiens genes, from OCR of the figure and alias matching: CEACAM1, NOX4, TGFBR1
